The Ca2+ Channel Auxiliary Subunit α2δ Types 1-4 (CCA-α2δ) Family (TC 8.A.18)

Transporter Classification Database family. Class 8: Accessory Factors Involved in Transport; subclass 8.A: Auxiliary transport proteins.

The CCA-α2δ family consists of animal proteins with a single transmembrane segment. The proteins of this family are encoded as single polypepetides, which are cleaved into α and δ subunits that are then joined together via a disulfide bridge. Members of the α2δ family are transmembrane auxiliary subunits for calcium channels expressed in a wide variety of tissues including brain, heart, and skeletal muscle. Alternative splicing gives rise to the extensive structural and functional diversity observed for these subunits (Kim et al., 1992). Some are found to impact the expression of the pore-forming subunit (Dolphin et al., 1999). The mRNA sequence encoding the α2 subunit was first determined in association with a dihydropyridine-sensitive calcium channel. The δ-subunit has a single transmembrane segment and a short link to the α2 portion of the subunit. α2 contains an extracellular portion of the functional complex that interacts with the pore-forming principal subunit and increases functional diversity (Gurnett et al., 1996; 1997). The δ domain of the protein was shown to modulate the gating properties of the high voltage-activated calcium channels. A disulfide bridge is essential for structure and function (Calderón-Rivera et al., 2011).

The large CCA-α2δ proteins each contain a domain that show significant sequence similarity and similar apparent topologies with EClC family members (TC# 1.A.13). Homologues are found ubiquitously including in prokaryotes. Because these domains appear to be hydrophilic domains, they probably do not form the channel of EClC family members.

The presence of the α2δ subunit facilitates activation of voltage-sensitive Ca2+ channels (VSCC). Hence, one might expect that drugs that bind to and inhibit the α2δ subunit, e.g. gabapentin and pregabalin, would be protective against absence epilepsy, and that mice lacking the α2δ subunit would be resistant to evoked absence seizures, but this is not the case, suggesting that these subunits have additional functions (Celli et al. 2017).

The pancreatic islets of Langerhans secrete several hormones critical for glucose homeostasis. The beta-cells, the major cellular component of the pancreatic islets, secrete insulin, the only hormone capable of lowering the plasma glucose concentration. The counter-regulatory hormone glucagon is secreted by the alpha-cells while delta-cells secrete somatostatin that via paracrine mechanisms regulates the alpha- and beta-cell activities. These three peptide hormones are packed into secretory granules that are released through exocytosis following a local increase in the intracellular Ca2+ concentration. The high voltage-gated Ca2+ channels (HVCCs) occupy a central role in pancreatic hormone release both as a source of Ca2+ required for excitation-secretion coupling as well as a scaffold for the release machinery. HVCCs are multi-protein complexes composed of the main pore- forming transmembrane alpha1 and the auxiliary intracellular beta, extracellular alpha2delta, and transmembrane gamma subunits. Tuluc et al. 2021 reviewed the current understanding regarding the role of all HVCC subunits expressed in pancreatic beta-cell on electrical activity, excitation-secretion coupling, and beta-cell mass.